Components of insulin signaling pathway and the up-regulated genes with H3K27ac- or H3K4me3-increased regions by decidualization
Genome-Wide Analysis of Histone Modifications in Human Endometrial Stromal Cells. Isao Tamura, et al. Mol Endocrinol. 2014 Oct;28(10):1656-1669. PMC5414786, F7

Shown is the modified insulin signaling pathway maps obtained from DAVID web site. Red boxes indicate the up-regulated genes with H3K27ac-increased regions and blue boxes indicate the up-regulated genes with H3K4me3-increased regions by decidualization.

Possible Homo sapiens genes, matched automatically to the figure's text: CBL, FOXO1, INSR, FAS, MTOR, GRB2, SHE
